Carpipramine
KEGG drug group DG01312

## Class
* Neuropsychiatric agent
* DG03200  Antipsychotic agent
* DG01942  Iminobenzyl antipsychotic

## Members
* D07623  Carpipramine (INN)
* D01449  Carpipramine maleate (JAN)
* D02713  Carpipramine hydrochloride hydrate (JAN)
